# PLIN1
Type: protein
Organism: Homo sapiens
Identifier: O60240
Protein name: Perilipin-1

Curated causal relations that act on it:
- PRKACA (cAMP-dependent protein kinase catalytic subunit alpha) down-regulates the activity of PLIN1 by phosphorylation at Ser220 (KAKPSLLsRVGALTN), Ser81 (EPVVRRLsTQFTAAN), Ser277 (QAVSRRRsEVRVPWL).
  Evidence (PMID 11751901; Mus musculus): PKA increased lipolysis in cells expressing Peri A because it abrogated the inhibitory actions of Peri A on lipolysis. amino-terminal PKA sites (Ser-81, Ser-222, and Ser-276)